# AKAP11
Type: protein
Organism: Homo sapiens
Identifier: Q9UKA4
Protein name: A-kinase anchor protein 11

Curated causal relations that act on it:
- GSK3B (Glycogen synthase kinase-3 beta) down-regulates the activity of AKAP11 by phosphorylation at Thr1136 (AKEFAPAtPPSTPHN).
  Evidence (PMID 26088133; Homo sapiens, HEK-293 cell): A-kinase anchoring protein 220 (AKAP220) is a multivalent anchoring protein that can sequester a variety of signal transduction enzymes. These include protein kinase A (PKA) and glycogen synthase kinase 3beta (GSK3beta). Using a combination of molecular and cellular approaches we show that GSK3beta phosphorylation of Thr-1132 on AKAP220 initiates recruitment of this kinase into the enzyme scaffold. We also find that AKAP220 anchors GSK3beta and its substrate beta-catenin in membrane ruffles.